GTF2B (general transcription factor IIB)
Homo sapiens, PhosphoSitePlus regulatory sites

Protein type: ACETYLTRANSFERASE; Acetyltransferase; Nuclear receptor co-regulator; Transcription factor
UniProt: Q00403

Modified sites with a known effect (2):
- S65 phosphorylation: DKATKDPsRVGDSQN | function: molecular association, regulation | process: transcription, induced | protein binding: CSTF2 (induced) | PMID 20226668
- K238 acetylation: AATHIARkAVELDLV | domain TFIIB | function: molecular association, regulation | process: transcription, altered | protein binding: GTF2F2 (induced) | PMID 12931194
